Curated chemical-gene interactions, Comparative Toxicogenomics Database
Organism: Gallus gallus

Interactions in context:
- the compound binds to and results in increased activity of ESR1 protein (PMID 33049310)

Compound: p-tert-amylphenol (MeSH C019566)
